Reaction: ATP + L-Glutamate + Methylamine <-> ADP + Phosphate + N5-Methyl-L-glutamine (SABIO-RK)

Methylovorus mays: glutamate---methylamine ligase (EC 6.3.4.12), A9ZPH9. Source: Characterization of theanine-forming enzyme from Methylovorus mays no. 9 in respect to utilization of theanine production (PMID 17284842).
  ATP + Methylamine + L-Glutamate => ADP + N5-Methyl-L-glutamine + Phosphate; cofactor Mg2+; rate law Michaelis-Menten; 30 °C; concentration(unknown compound) 1.167e-06 M s^-1, concentration(L-Glutamate) 0.05 M, concentration(Mg2+) 0.03 M, Km(Methylamine) 0.00018 M, concentration(ATP) 0.0075 M, concentration(Methylamine) 0 to 0.015 M
  L-Glutamate + Methylamine + ATP => Phosphate + N5-Methyl-L-glutamine + ADP; cofactor Mg2+; rate law Michaelis-Menten; 30 °C; concentration(L-Glutamate) 0 to 0.05 M, concentration(Methylamine) 0.015 M, Km(L-Glutamate) 0.0014 M, concentration(ATP) 0.0075 M, concentration(Mg2+) 0.03 M, concentration(unknown compound) 1.167e-06 M s^-1
  L-Glutamate + Methylamine + ATP => N5-Methyl-L-glutamine + Phosphate + ADP; cofactor Mg2+; rate law Michaelis-Menten; 30 °C; concentration(unknown compound) 1.167e-06 M s^-1, Km(ATP) 0.0013 M, concentration(Methylamine) 0.015 M, concentration(Mg2+) 0.03 M, concentration(ATP) 0 to 0.0075 M, concentration(L-Glutamate) 0.05 M
  ATP + Methylamine + L-Glutamate => ADP + N5-Methyl-L-glutamine + Phosphate; cofactor Mg2+; rate law Substrate inhibition; 30 °C; concentration(Methylamine) 0.015 M, concentration(unknown compound) 1.25e-06 M s^-1, concentration(Mg2+) 0.03 M, Ki(L-Glutamate) 0.16 M, concentration(L-Glutamate) 0 to 0.25 M, concentration(ATP) 0.0075 M
  ATP + Methylamine + L-Glutamate => ADP + Phosphate + N5-Methyl-L-glutamine; cofactor Mg2+; rate law Substrate inhibition; 30 °C; concentration(Methylamine) 0.015 M, concentration(unknown compound) 1.25e-06 M s^-1, concentration(L-Glutamate) 0.05 M, concentration(ATP) 0 to 0.04 M, Ki(ATP) 0.031 M, concentration(Mg2+) 0.03 M
Pseudomonas taetrolens: glutamate---ammonia ligase (EC 6.3.1.2).
  ATP + Methylamine + L-Glutamate => ADP + N5-Methyl-L-glutamine + Phosphate; rate law Biphasic; pH 8.5, 30 °C; concentration(unknown compound) 1.133e-06 katal l^-1, concentration(ATP) 0.0075 M, concentration(Methylamine) 0.5 M, concentration(Mg2+) 0.03 M, concentration(L-Glutamate) 0 to 0.05 M, Km(L-Glutamate) 0.0005 to 0.002 M
  L-Glutamate + ATP + Methylamine => ADP + N5-Methyl-L-glutamine + Phosphate; pH 8.5, 30 °C; concentration(Methylamine) 0.5 M, concentration(ATP) 0 to 0.0075 M, concentration(Mg2+) 0.03 M, Km(ATP) 0.0014 M, concentration(unknown compound) 1.133e-06 katal l^-1, concentration(L-Glutamate) 0.05 M
  ATP + Methylamine + L-Glutamate => N5-Methyl-L-glutamine + Phosphate + ADP; pH 8.5, 30 °C; concentration(L-Glutamate) 0.05 M, concentration(ATP) 0.0075 M, concentration(unknown compound) 1.133e-06 katal l^-1, concentration(Methylamine) 0 to 0.5 M, concentration(Mg2+) 0.03 M, Km(Methylamine) 0.1 M
  Methylamine + ATP + L-Glutamate => Phosphate + N5-Methyl-L-glutamine + ADP; rate law Biphasic; pH 8, 30 °C; concentration(Methylamine) 0.5 M, concentration(L-Glutamate) 0 to 0.05 M, concentration(ATP) 0.0075 M, concentration(unknown compound) 1.133e-06 katal l^-1, concentration(Mn2+) 0.003 M, Km(L-Glutamate) 0.0005 to 0.0025 M
  ATP + Methylamine + L-Glutamate => ADP + Phosphate + N5-Methyl-L-glutamine; pH 8, 30 °C; concentration(Mn2+) 0.003 M, Km(ATP) 0.0014 M, concentration(L-Glutamate) 0.05 M, concentration(unknown compound) 1.133e-06 katal l^-1, concentration(Methylamine) 0.5 M, concentration(ATP) 0 to 0.0075 M
  ATP + L-Glutamate + Methylamine => Phosphate + N5-Methyl-L-glutamine + ADP; pH 8, 30 °C; concentration(Methylamine) 0 to 0.5 M, concentration(ATP) 0.0075 M, concentration(unknown compound) 1.133e-06 katal l^-1, concentration(Mn2+) 0.003 M, concentration(L-Glutamate) 0.05 M, Km(Methylamine) 0.02 M